Relations of Homo sapiens SIGLEC17P in Comparative Toxicogenomics Database, through Pathway Commons

SIGLEC17P is affected by 4-\{[(5,5,8,8-tetramethyl-5,6,7,8-tetrahydronaphthalen-2-yl)carbonyl]amino\}benzoic acid [PMID 16982809]; Rosiglitazone [PMID 16982809]; S-(1,2-dichlorovinyl)-L-cysteine [PMID 35811015]; benzo[a]pyrene [PMID 27901495]; lipopolysaccharide [PMID 35811015]; valproic acid [PMID 29154799].